Pathway: Purine metabolism
Organism: Acinetobacter baumannii (strain AB0057)

Class: Purine metabolism

Member: Nucleoside diphosphate kinase, gene ndk (AB57_0600), UniProt B7I5G3, EC 2.7.4.6
  dZDP + ATP = dZTP + ADP [RHEA:67644]
  a 2'-deoxyribonucleoside 5'-diphosphate + ATP = a 2'-deoxyribonucleoside 5'-triphosphate + ADP [RHEA:44640]
  a ribonucleoside 5'-diphosphate + ATP = a ribonucleoside 5'-triphosphate + ADP [RHEA:18113]
  Cofactors: Mg(2+)
  Location: Cytoplasm
  Evidence for the pathway: by similarity
